L-proline biosynthesis in Desulfitobacterium hafniense (strain Y51)

Class: Amino-acid biosynthesis

Sub-pathway: L-glutamate 5-semialdehyde from L-glutamate
Step 1 of 2: Glutamate 5-kinase, gene proB (DSY1386), UniProt Q24XR7, EC 2.7.2.11
  L-glutamate + ATP = L-glutamyl 5-phosphate + ADP [RHEA:14877]
  Location: Cytoplasm
  Evidence for the pathway: by sequence model
Step 2 of 2: Gamma-glutamyl phosphate reductase, gene proA (DSY1387), UniProt Q24XR6, EC 1.2.1.41
  L-glutamate 5-semialdehyde + phosphate + NADP(+) = L-glutamyl 5-phosphate + NADPH + H(+) [RHEA:19541]
  Location: Cytoplasm
  Function: Catalyzes the NADPH-dependent reduction of L-glutamate 5-phosphate into L-glutamate 5-semialdehyde and phosphate. The product spontaneously undergoes cyclization to form 1-pyrroline-5-carboxylate.
  Evidence for the pathway: by sequence model
